Multiomics analysis of rheumatoid arthritis yields sequence variants that have large effects on risk of the seropositive subset
Multiomics analysis of rheumatoid arthritis yields sequence variants that have large effects on risk of the seropositive subset. Saedis Saevarsdottir, et al. Ann Rheum Dis. 2022 Aug;81(8):1085-1095. PMC9279832, F4

The JAK-STAT pathway. The figure and table shows which receptors, JAK and STAT subtypes certain cytokines bind to, highlighting proteins encoded by and/or affected by causal genes in seropositive RA, based on the multiomics analysis of sequence variants associated with risk of seropositive RA (shown in bold). Binding of a cytokine to its receptor activates the associated Janus kinases (JAK). The JAK in turn phosphorylates (P) the receptor, which provides a docking for signal transducers and activators of transcription (STATs) and other signalling molecules to bind to the receptor. STATs also become phosphorylated and translocate to the nucleus, where they regulate gene expression. *Protein targeted by drugs that are registered for RA. **Proteins targeted by drugs registered or in pipeline for other diseases. RA, rheumatoid arthritis.

Text mining of the figure suggests these Mus musculus genes: Ifna, Ifnar1, Flt3, Tyk2, Jak1, Jak2, Stat4, Stat3
